Kcna4 (MGI:MGI:96661)
GO-CAM causal activity model. Organism: Mus musculus.

Other statements:
- Kcna4 (located in membrane (part of regular ventricular cardiac myocyte)) [PMID 18603586]